RCVRN: pathway-derived functional interactions
Reactome functional interaction network. Organism: Homo sapiens.

- RCVRN inhibits (-) [inhibition] GRK4, GRK7.
- RCVRN is functionally linked, without direction, to [same complex, same reaction, shared input] GRK1.
- RCVRN is functionally linked, without direction, to [same reaction] RHO, SAG.